Reaction: D-mannose (MNXM1364107) + D-Galactose (MNXM1364488) = epimelibiose (MNXM1364588) + H2O (WATER)
Mass and charge balanced.
Compounds:
- D-mannose (MNXM1364107; chebi:4208), C6H12O6, charge 0, SMILES OC[C@H]1OC(O)[C@@H](O)[C@@H](O)[C@@H]1O
- D-Galactose (MNXM1364488; biggM:gal), C6H12O6, charge 0, SMILES OC[C@H]1O[C@H](O)[C@H](O)[C@@H](O)[C@H]1O
- epimelibiose (MNXM1364588; chebi:4808), C12H22O11, charge 0, SMILES OC[C@H]1O[C@H](OC[C@H]2O[C@H](O)[C@H](O)[C@@H](O)[C@H]2O)[C@@H](O)[C@@H](O)[C@@H]1O
- H2O (WATER; mnx:WATER), H2O, charge 0, SMILES [H]O[H]

The same reaction in each source database:
- BiGG: D-Galactose + D-Mannose = Epimelibiose C12H22O11 + H2O H2O
- BiGG: D-Galactose + D-Mannose = H2O H2O + Epimelibiose C12H22O11

Names: Epimelibiose galactohydrolase; alpha-galactosidase
EC numbers: 3.2.1.22 (alpha-galactosidase)
Source identifiers: BiGG EMGH, BiGG EPMGH
MetaNetX MNXR153447
